Pathway: lipopolysaccharide metabolism
Organism: Shigella flexneri serotype 5b (strain 8401)

Class: Bacterial outer membrane biogenesis

Member: Lipopolysaccharide core heptose(II)-phosphate phosphatase, gene ais (SFV_2322), UniProt Q0T2N1, EC 3.1.3.-
  Location: Periplasm
  Function: Catalyzes the dephosphorylation of heptose(II) of the outer membrane lipopolysaccharide core.
  Evidence for the pathway: by sequence model
